probable short-chain dehydrogenase (PA1330)

Organism: Pseudomonas aeruginosa PAO1
Location: Cytoplasmic
General function: metabolic process
Specific function: oxidoreductase activity